8-bromoguanosino-3',5'-cyclic monophosphorothioate
Rattus norvegicus, Comparative Toxicogenomics Database, MeSH C083763

Interactions in context:
- 8-bromoguanosino-3',5'-cyclic monophosphorothioate inhibits the reaction [TNF protein results in increased expression of NOS2 protein] (PMID 16754782)
- 8-bromoguanosino-3',5'-cyclic monophosphorothioate inhibits the reaction [Formaldehyde results in increased expression of PRKG1 protein] (PMID 12620371)

Effects on cell and tissue processes:
- 8-bromoguanosino-3',5'-cyclic monophosphorothioate inhibits the reaction [Mevinphos affects nervous system process involved in regulation of systemic arterial blood pressure], in Cardiovascular System (PMID 15617736)
